Curated chemical-gene interactions, Comparative Toxicogenomics Database
Organism: Homo sapiens

Interactions in context:
- the compound inhibits the reaction [Tetrachlorodibenzodioxin inhibits the reaction [Benzo(a)pyrene results in increased expression of BBC3 protein]] (PMID 24954032)
- the compound inhibits the reaction [Tetrachlorodibenzodioxin inhibits the reaction [Benzo(a)pyrene results in increased cleavage of CASP3 protein]] (PMID 24954032)
- the compound inhibits the reaction [Tetrachlorodibenzodioxin inhibits the reaction [Benzo(a)pyrene results in increased phosphorylation of FOXO3 protein]] (PMID 24954032)
- the compound promotes the reaction [Tetrachlorodibenzodioxin promotes the reaction [Benzo(a)pyrene results in increased expression of TP53 protein]] (PMID 24954032)

Effects on cell and tissue processes:
- the compound inhibits the reaction [Tetrachlorodibenzodioxin inhibits the reaction [Benzo(a)pyrene results in increased apoptotic process]], in Hep G2 Cells (PMID 24954032)

Compound: fostriecin (MeSH C040313)
